TusE-S-sulfanylcysteine (cpd28286) in ModelSEED biochemistry

formula C3H5NOR2S2, charge 0; SMILES *[NH2+][C@@H](CS[S-])C(*)=O

Synonyms: a [TusE sulfur carrier protein]-S-sulfanylcysteine

MetaCyc TusE-S-sulfanylcysteine

Formed in:
- C15812 + TusE-L-cysteine <=> L-Cysteine-Desulfurases + TusE-S-sulfanylcysteine (rxn45270)
Consumed in:
- ATP + 2 H+ + TusE-S-sulfanylcysteine + tRNA-uridine34 <=> PPi + AMP + TusE-L-cysteine + tRNA-2-thiouridine34 (rxn26002)
- ATP + Donor-H2 + TusE-S-sulfanylcysteine + tRNA-uridine34 <=> PPi + AMP + H+ + Acceptor + TusE-L-cysteine + tRNA-2-thiouridine34 (rxn46759)
- L-Cysteine-Desulfurases + TusE-S-sulfanylcysteine <=> Persulfurated-L-cysteine-desulfurases + TusE-L-cysteine (rxn60146)